a purine 2'-deoxyribonucleoside 5'-phosphate + H2O = a purine nucleobase + 2-deoxy-D-ribose 5-phosphate
Rhea reaction RHEA:51132

Left side:
- a purine 2'-deoxyribonucleoside 5'-phosphate [purine 2'-deoxyribonucleoside 5'-phosphate(2−)]: CHEBI:142198; formula C10H10N4O6PR2, charge -2; SMILES *C1=Nc2c(ncn2[C@H]2C[C@H](O)[C@@H](COP(=O)([O-])[O-])O2)C(=*)N1
- H2O [water]: CHEBI:15377; formula H2O, charge 0; SMILES O
Right side:
- a purine nucleobase [purine nucleobase]: CHEBI:26386; formula C5H3N4R2, charge 0; SMILES *C1=Nc2[nH]cnc2C(=*)N1
- 2-deoxy-D-ribose 5-phosphate [2-deoxy-D-ribofuranose 5-phosphate(2−)]: CHEBI:62877; formula C5H9O7P, charge -2; SMILES O=P([O-])([O-])OC[C@H]1OC(O)C[C@@H]1O
Reaction SMILES (left to right): *C1=NC2=C(N=CN2[C@H]2C[C@H](O)[C@@H](COP(=O)([O-])[O-])O2)C(=*)N1.[H]O[H]>>*/C1=N/C2=C(N=CN2)C(=*)N1.O=P([O-])([O-])OC[C@H]1OC(O)C[C@@H]1O
Status: approved, chemically balanced.
General form of 3 reaction(s):
- dGMP + H2O = 2-deoxy-D-ribose 5-phosphate + guanine (RHEA:57816)
- dAMP + H2O = 2-deoxy-D-ribose 5-phosphate + adenine (RHEA:57824)
- dIMP + H2O = 2-deoxy-D-ribose 5-phosphate + hypoxanthine (RHEA:57828)

Enzymes curated in Swiss-Prot (9 proteins, 9 organisms):
- Methanococcoides burtonii (strain DSM 6242 / NBRC 107633 / OCM 468 / ACE-M): Mbur_1862, Putative 2'-deoxynucleoside 5'-phosphate N-hydrolase 1 (Q12UY1; by sequence model)
- Methanosarcina acetivorans (strain ATCC 35395 / DSM 2834 / JCM 12185 / C2A): MA_0537, Putative 2'-deoxynucleoside 5'-phosphate N-hydrolase 1 (Q8TTA0; by sequence model)
- Methanosarcina barkeri (strain Fusaro / DSM 804): Mbar_A1510, Putative 2'-deoxynucleoside 5'-phosphate N-hydrolase 1 (Q46CC9; by sequence model)
- Methanosarcina mazei (strain ATCC BAA-159 / DSM 3647 / Goe1 / Go1 / JCM 11833 / OCM 88) (Methanosarcina frisia): MM_1699, Putative 2'-deoxynucleoside 5'-phosphate N-hydrolase 1 (Q8PW97; by sequence model)
- Nematostella vectensis (Starlet sea anemone): v1g160099, Putative 2'-deoxynucleoside 5'-phosphate N-hydrolase 1 (A7RLE5; by sequence model)
- Syntrophotalea carbinolica (strain DSM 2380 / NBRC 103641 / GraBd1) (Pelobacter carbinolicus): Pcar_0779, Putative 2'-deoxynucleoside 5'-phosphate N-hydrolase 1 (Q3A6G9; by sequence model)
- Tetrahymena thermophila (strain SB210): TTHERM_00864850, Putative 2'-deoxynucleoside 5'-phosphate N-hydrolase 1 (Q24FH8; by sequence model)
- Thermofilum pendens (strain DSM 2475 / Hrk 5): Tpen_0017, Putative 2'-deoxynucleoside 5'-phosphate N-hydrolase 1 (A1RW47; by sequence model)
- Trichoplax adhaerens (Trichoplax reptans): TRIADDRAFT_32238, Putative 2'-deoxynucleoside 5'-phosphate N-hydrolase 1 (B3SAE4; by sequence model)

Literature: PMID:17234634, PMID:19720067, PMID:19822152, PMID:20962348
